EC 6.3.1.19: prokaryotic ubiquitin-like protein ligase (BRENDA) (part 1 of 2)
Reaction: ATP + [prokaryotic ubiquitin-like protein]-L-glutamate + [protein]-L-lysine = ADP + phosphate + N6-([prokaryotic ubiquitin-like protein]-gamma-L-glutamyl)-[protein]-L-lysine
Class: Ligases > Forming carbon-nitrogen bonds > Acid—ammonia (or amine) ligases (amide synthases)
Synonyms: PafA, proteasome accessory factor A, Pup ligase, Pup-protein ligase, Rv2097c, ubiquitin-like protein ligase
MetaCyc pathways: protein Pupylation and dePupylation

Forer, N.; Korman, M.; Elharar, Y.; Vishkautzan, M.; Gur, E. Bacterial proteasome and PafA, the pup ligase, interact to form a modular protein tagging and degradation machine (2013), Biochemistry, 52, 9029-9035.
Organisms: Mycobacterium tuberculosis, Mycobacterium tuberculosis ATCC 25618
Function: metabolism (proteasome-containing bacteria possess a tagging system that directs proteins to proteasomal degradation by conjugating them to a prokaryotic ubiquitin-like protein (Pup). A single ligating enzyme, PafA, is responsible for Pup conjugation to lysine side chains of protein substrates. As Pup is recognized by the regulatory subunit of the proteasome, Pup functions as a degradation tag. Ligating enzyme PafA and the proteasome can function as a modular machine for the tagging and degradation of cytoplasmic proteins) [Mycobacterium tuberculosis]
Purification: recombinant His6-tagged enzyme expressed in Escherichia coli [Mycobacterium tuberculosis]
Names used: PafA (ambiguous) [Mycobacterium tuberculosis]; Pup ligase [Mycobacterium tuberculosis]

Cerda-Maira, F.A.; McAllister, F.; Bode, N.J.; Burns, K.E., Gygi, S.P.; Darwin, K.H. Reconstitution of the Mycobacterium tuberculosis pupylation pathway in Escherichia coli (2011), EMBO Rep., 12, 863-870.
Organisms: Mycobacterium tuberculosis, Mycobacterium tuberculosis ATCC 25618
Protein: pafA (P9WNU7) [Mycobacterium tuberculosis, Mycobacterium tuberculosis ATCC 25618]
Substrates and products: ATP + [prokaryotic ubiquitin-like protein]-L-glutamate + [adenylate kinase-His6]-L-lysine -> ADP + phosphate + N6-([prokaryotic ubiquitin-like protein]-gamma-L-glutamyl)-[adenylate kinase-His6]-L-lysine (adenylate kinase from Escherichia coli is pupylated) [Mycobacterium tuberculosis, Mycobacterium tuberculosis ATCC 25618]; ATP + [prokaryotic ubiquitin-like protein]-L-glutamate + [malonyl Co-A acyl carrier protein transacylase]-L-lysine -> ADP + phosphate + N6-([prokaryotic ubiquitin-like protein]-gamma-L-glutamyl)-[malonyl Co-A acyl carrier protein transacylase]-L-lysine (Lys173 is the predominant modified residue in malonyl Co-A acyl carrier protein transacylase (FabD) purified from Escherichia coli. Lys122 and Lys181 are also identified as pupylation targets. At least three lysines in Mtb FabD can be pupylated in Escherichia coli. It also seems that only one residue per FabD polypeptide is pupylated at one time) [Mycobacterium tuberculosis, Mycobacterium tuberculosis ATCC 25618]; ATP + [prokaryotic ubiquitin-like protein]-L-glutamate + [myo-inositol-1-phosphate synthetase]-L-lysine -> ADP + phosphate + N6-([prokaryotic ubiquitin-like protein]-gamma-L-glutamyl)-[myo-inositol-1-phosphate synthetase]-L-lysine (expression of Mycobacterium tuberculosis ino1, pafA and pupGlu, results in pupylated myo-inositol-1-phosphate synthetase (Ino1) in Escherichia coli) [Mycobacterium tuberculosis, Mycobacterium tuberculosis ATCC 25618]; ATP + [prokaryotic ubiquitin-like protein]-L-glutamate + [phosphoenolpyruvate-protein phosphotransferase I]-L-lysine -> ADP + phosphate + N6-([prokaryotic ubiquitin-like protein]-gamma-L-glutamyl)-[phosphoenolpyruvate-protein phosphotransferase I]-L-lysine [Mycobacterium tuberculosis, Mycobacterium tuberculosis ATCC 25618]
Function: metabolism (prokaryotic ubiquitin-like protein (Pup) is a post-translational modifier that attaches to more than 50 proteins in Mycobacteria. Proteasome accessory factor A (PafA) is responsible for Pup conjugation to substrates) [Mycobacterium tuberculosis]
Cloning: reconstitution of the Mycobacterium tuberculosis pupylation pathway in Escherichia coli [Mycobacterium tuberculosis]
Names used: PafA (ambiguous) [Mycobacterium tuberculosis]; proteasome accessory factor A [Mycobacterium tuberculosis]

Sutter, M.; Damberger, F.F.; Imkamp, F.; Allain, F.H.; Weber-Ban, E. Prokaryotic ubiquitin-like protein (Pup) is coupled to substrates via the side chain of its C-terminal glutamate (2010), J. Am. Chem. Soc., 132, 5610-5612.
Organisms: Mycobacterium tuberculosis, Mycobacterium tuberculosis ATCC 25618
Protein: pafA (P9WNU7) [Mycobacterium tuberculosis, Mycobacterium tuberculosis ATCC 25618]
Natural substrates and products: ATP + [prokaryotic ubiquitin-like protein]-L-glutamate + [protein]-L-lysine -> ADP + phosphate + N6-[[prokaryotic ubiquitin-like protein]-L-glutamate]-[[protein]-L-lysine] (pupylation targets the substrates for degradation by the proteasome) [Mycobacterium tuberculosis, Mycobacterium tuberculosis ATCC 25618]
Substrates and products: ATP + [prokaryotic ubiquitin-like protein]-L-glutamate + [protein PanB]-L-lysine -> ADP + phosphate + N6-([prokaryotic ubiquitin-like protein]-gamma-L-glutamyl)-[protein PanB]-L-lysine (the C-terminal glutamate of Pup-GGE is coupled to the protein substrate PanB lysine residue via the side-chain carboxylate) [Mycobacterium tuberculosis, Mycobacterium tuberculosis ATCC 25618]; ATP + [prokaryotic ubiquitin-like protein]-L-glutamate + [protein]-L-lysine -> ADP + phosphate + N6-([prokaryotic ubiquitin-like protein]-gamma-L-glutamyl)-[protein]-L-lysine (Pup is linked to substrate proteins by the formation of an isopeptide bond between the side-chain carboxylate of glutamate64 and a lysine side chain of the substrate protein) [Mycobacterium tuberculosis, Mycobacterium tuberculosis ATCC 25618]
Names used: PafA (ambiguous) [Mycobacterium tuberculosis]

Smirnov, D.; Dhall, A.; Sivanesam, K.; Sharar, R.J.; Chatterjee, C. Fluorescent probes reveal a minimal ligase recognition motif in the prokaryotic ubiquitin-like protein from Mycobacterium tuberculosis (2013), J. Am. Chem. Soc., 135, 2887-2890.
Organisms: Mycobacterium tuberculosis, Mycobacterium tuberculosis ATCC 25618
Protein: pafA (P9WNU7) [Mycobacterium tuberculosis, Mycobacterium tuberculosis ATCC 25618]
Substrates and products: ATP + [prokaryotic ubiquitin-like protein]-L-glutamate + [protein]-L-lysine -> ADP + phosphate + N6-([prokaryotic ubiquitin-like protein]-gamma-L-glutamyl)-[protein]-L-lysine (the C-terminal 26 amino acid sequence of the prokaryotic ubiquitin-like protein (Pup) is the minimal ligase recognition motif in Mycobacterium tuberculosis. Specific hydrophobic residues within this sequence that are known to be important for the interactions of Pup with proteasomes are also critical for the activation of Pup by PafA) [Mycobacterium tuberculosis, Mycobacterium tuberculosis ATCC 25618]
Names used: PafA (ambiguous) [Mycobacterium tuberculosis]; Pup ligase [Mycobacterium tuberculosis]

Barandun, J.; Delley, C.L.; Ban, N.; Weber-Ban, E. Crystal structure of the complex between prokaryotic ubiquitin-like protein and its ligase PafA (2013), J. Am. Chem. Soc., 135, :6794-6797.
Organisms: Corynebacterium glutamicum, Corynebacterium glutamicum DSM 20300
Protein: pup (Q8NQE0) [Corynebacterium glutamicum, Corynebacterium glutamicum DSM 20300]
Crystal structure: the enzyme from Corynebacterium glutamicum is C-terminally fused with Pup or N-terminally truncated fragments of prokaryotic ubiquitin-like protein (Pup) from the same organism. Crystals are obtained only with the shortest fragment tested, PupE38-64. The crystal structure of Pup in complex with the enzyme, reveals that a long groove wrapping around the enzyme serves as a docking site for Pup. Upon binding, the C-terminal region of the intrinsically disordered Pup becomes ordered to form two helices connected by a linker, positioning the C-terminal glutamate in the active site of PafA [Corynebacterium glutamicum]

Guth, E.; Thommen, M.; Weber-Ban, E. Mycobacterial ubiquitin-like protein ligase PafA follows a two-step reaction pathway with a phosphorylated pup intermediate (2011), J. Biol. Chem., 286, 4412-4419.
Organisms: Mycobacterium tuberculosis, Mycobacterium tuberculosis ATCC 25618
Protein: pafA (P9WNU7) [Mycobacterium tuberculosis, Mycobacterium tuberculosis ATCC 25618]
Substrates and products: ATP + [prokaryotic ubiquitin-like protein]-L-glutamate + [protein PanB]-L-lysine -> ADP + phosphate + N6-([prokaryotic ubiquitin-like protein]-gamma-L-glutamyl)-[protein PanB]-L-lysine ([protein PanB]-L-lysine shows a 3 orders of magnitude stronger affinity than free lysine) [Mycobacterium tuberculosis, Mycobacterium tuberculosis ATCC 25618]; ATP + [prokaryotic ubiquitin-like protein]-L-glutamate + [protein]-L-lysine -> ADP + phosphate + N6-([prokaryotic ubiquitin-like protein]-gamma-L-glutamyl)-[protein]-L-lysine (the enzyme catalyzes a two-step reaction mechanism proceeding through a gamma-glutamyl phosphate-mixed anhydride intermediate that is formed on the C-terminal glutamate of the prokaryotic ubiquitin-like protein (Pup) before transfer of Pup to the substrate acceptor lysine. Phosphorylated [prokaryotic ubiquitin-like protein]-L-glutamate and ADP are retained on the enzyme in a stable fashion following activation) [Mycobacterium tuberculosis, Mycobacterium tuberculosis ATCC 25618]
KM: 0.0014 mM for [prokaryotic ubiquitin-like protein]-L-glutamate (25°C, pH 7.4) [Mycobacterium tuberculosis]; 0.0087 mM for ATP (25°C, pH 7.4) [Mycobacterium tuberculosis]; 0.0142 mM for [protein PanB]-L-lysine (25°C, pH 7.4) [Mycobacterium tuberculosis]
pH optimum: 7.4 (assay at) [Mycobacterium tuberculosis]
Temperature optimum: 25 °C (assay at) [Mycobacterium tuberculosis]
Names used: PafA (ambiguous) [Mycobacterium tuberculosis]

Delley, C.L.; Striebel, F.; Heydenreich, F.M.; ึzcelik, D.; Weber-Ban, E. Activity of the mycobacterial proteasomal ATPase Mpa is reversibly regulated by pupylation (2012), J. Biol. Chem., 287, 7907-7914.
Organisms: Mycobacterium tuberculosis, Mycobacterium tuberculosis ATCC 25618
Protein: pafA (P9WNU7) [Mycobacterium tuberculosis, Mycobacterium tuberculosis ATCC 25618]
Natural substrates and products: ATP + [prokaryotic ubiquitin-like protein]-L-glutamate + [proteasome-interacting ATPase]-L-lysine -> ADP + phosphate + N6-([prokaryotic ubiquitin-like protein]-gamma-L-glutamyl)-[proteasome-interacting ATPase]-L-lysine (pupylation of proteasome-interacting ATPase (Mpa) occurs predominantly on one target lysine. Pupylation at this position prevents interaction of Mpa/prokaryotic ubiquitin-like protein(Pup) with the proteasome core. Ultimately, pupylation leads to deoligomerization of the Mpa hexamer driven by the unfolding activity of Mpa, thereby rendering Mpa-Pup fully inactive) [Mycobacterium tuberculosis, Mycobacterium tuberculosis ATCC 25618]
Substrates and products: ATP + [prokaryotic ubiquitin-like protein]-L-glutamate + [proteasome-interacting ATPase]-L-lysine -> ADP + phosphate + N6-([prokaryotic ubiquitin-like protein]-gamma-L-glutamyl)-[proteasome-interacting ATPase]-L-lysine (pupylation of proteasome-interacting ATPase (Mpa) occurs predominantly at Lys591) [Mycobacterium tuberculosis, Mycobacterium tuberculosis ATCC 25618]
Function: metabolism (pupylation is a bacterial post-translational modification of target proteins on lysine residues with prokaryotic ubiquitinlike protein (Pup). Pup-tagged substrates are recognized by a proteasome-interacting ATPase (Mpa) in Mycobacterium tuberculosis. Mpa unfolds pupylated substrates and threads them into the proteasome core particle for degradation) [Mycobacterium tuberculosis]
Names used: PafA (ambiguous) [Mycobacterium tuberculosis]

Ofer, N.; Forer, N.; Korman, M.; Vishkautzan, M.; Khalaila, I.; Gur, E. Allosteric transitions direct protein tagging by PafA, the prokaryotic ubiquitin-like protein (Pup) ligase (2013), J. Biol. Chem., 288, 11287-11293.
Organisms: Mycobacterium tuberculosis, Mycobacterium tuberculosis ATCC 25618
Protein: pafA (P9WNU7) [Mycobacterium tuberculosis, Mycobacterium tuberculosis ATCC 25618]
Natural substrates and products: ATP + [prokaryotic ubiquitin-like protein]-L-glutamate + [protein]-L-lysine -> ADP + phosphate + N6-([prokaryotic ubiquitin-like protein]-gamma-L-glutamyl)-[protein]-L-lysine (key enzyme in the Pup tagging (i.e. pupylation) system. Protein pupylation can be regulated at the enzyme level via an allosteric mechanism) [Mycobacterium tuberculosis, Mycobacterium tuberculosis ATCC 25618]
Substrates and products: ATP + [prokaryotic ubiquitin-like protein]-L-glutamate + [protein PanB]-L-lysine -> ADP + phosphate + N6-([prokaryotic ubiquitin-like protein]-gamma-L-glutamyl)-[protein PanB]-L-lysine (a pupylation product with a molecular mass approximately 7 kDa heavier than PanB suggests that each PanB monomer is singly pupylated by PafA. PanB is pupylated primarily on either one of two lysines, namely Lys34 or Lys36. Pupylation on Lys137 is also detected, although less frequently) [Mycobacterium tuberculosis, Mycobacterium tuberculosis ATCC 25618]; ATP + [prokaryotic ubiquitin-like protein]-L-glutamate + [protein]-L-lysine -> ADP + phosphate + N6-([prokaryotic ubiquitin-like protein]-gamma-L-glutamyl)-[protein]-L-lysine (PafA is an allosteric enzyme that binds its target substrates cooperatively. In contrast, binding of deamidated Pup (Pup-L-glutamate) by PafA follows simple kinetics and is, therefore, not involved in the allosteric transitions of PafA. Pup and target substrate binding by PafA are independent events) [Mycobacterium tuberculosis, Mycobacterium tuberculosis ATCC 25618]
kcat: 0.0023 s-1 for [prokaryotic ubiquitin-like protein]-L-glutamate (pH 8.0, 30°C) [Mycobacterium tuberculosis]; 0.023 s-1 for [protein PanB]-L-lysine (pH 8,0, 30°C) [Mycobacterium tuberculosis]
Function: physiological function (in Mycobacterium tuberculosis Pup tagging is important for virulence) [Mycobacterium tuberculosis]
Subunits: dimer [Mycobacterium tuberculosis]
pH optimum: 8 (assay at) [Mycobacterium tuberculosis]
Temperature optimum: 30 °C (assay at) [Mycobacterium tuberculosis]
Names used: PafA (ambiguous) [Mycobacterium tuberculosis]; Pup ligase [Mycobacterium tuberculosis]; ubiquitin-like protein ligase [Mycobacterium tuberculosis]

ึzcelik, D.; Barandun, J.; Schmitz, N.; Sutter, M.; Guth, E.; Damberger, F.F.; Allain, F.H.; Ban, N.; Weber-Ban, E. Structures of Pup ligase PafA and depupylase Dop from the prokaryotic ubiquitin-like modification pathway (2012), Nat. Commun., 3, 1014.
Organisms: Corynebacterium glutamicum, Corynebacterium glutamicum DSM 20300
Protein: pafA (Q8NQE1) [Corynebacterium glutamicum, Corynebacterium glutamicum DSM 20300]
Function: metabolism (pupylation is a posttranslational protein modification occurring in mycobacteria and other actinobacteria that is functionally analogous to ubiquitination) [Corynebacterium glutamicum]
Crystal structure: crystal structure of the enzyme with ADP, protein (Pup) ligase PafA and the depupylase/deamidase Dop are are close structural homologues [Corynebacterium glutamicum]
Names used: PafA (ambiguous) [Corynebacterium glutamicum]

Striebel, F.; Imkamp, F.; Sutter, M.; Steiner, M.; Mamedov, A.; Weber-Ban, E. Bacterial ubiquitin-like modifier Pup is deamidated and conjugated to substrates by distinct but homologous enzymes (2009), Nat. Struct. Mol. Biol., 16, 647-651.
Organisms: Mycobacterium tuberculosis, Mycobacterium tuberculosis ATCC 25618
Protein: pafA (P9WNU7) [Mycobacterium tuberculosis, Mycobacterium tuberculosis ATCC 25618]
Substrates and products: ATP + [prokaryotic ubiquitin-like protein]-L-glutamate + [protein]-L-lysine -> ADP + phosphate + N6-([prokaryotic ubiquitin-like protein]-gamma-L-glutamyl)-[protein]-L-lysine (no activity with ATPgammaS) [Mycobacterium tuberculosis, Mycobacterium tuberculosis ATCC 25618]
Cloning: the pafA gene is cloned with a C-terminal His6-tag, expression in Escherichia coli [Mycobacterium tuberculosis]
Purification: recombinant enzyme expressed in Escherichia coli [Mycobacterium tuberculosis]
Names used: PafA (ambiguous) [Mycobacterium tuberculosis]

Barandun, J.; Damberger, F.F.; Delley, C.L.; Laederach, J.; Allain, F.H.; Weber-Ban, E. Prokaryotic ubiquitin-like protein remains intrinsically disordered when covalently attached to proteasomal target proteins (2017), BMC Struct. Biol., 17, doi: 10.1186/s12900-017-0072-1 .
Organisms: Mycobacterium tuberculosis, Mycobacterium tuberculosis ATCC 25618 / H37Rv
Protein: pafA (P9WNU7) [Mycobacterium tuberculosis, Mycobacterium tuberculosis ATCC 25618 / H37Rv]
Natural substrates and products: ATP + [prokaryotic ubiquitin-like protein]-L-glutamate + [protein]-L-lysine -> ADP + phosphate + N6-([prokaryotic ubiquitin-like protein]-gamma-L-glutamyl)-[protein]-L-lysine [Mycobacterium tuberculosis, Mycobacterium tuberculosis ATCC 25618 / H37Rv]
Substrates and products: ATP + [prokaryotic ubiquitin-like protein]-L-glutamate + [PanB]-L-lysine -> ADP + phosphate + N6-([prokaryotic ubiquitin-like protein]-gamma-L-glutamyl)-[PanB]-L-lysine (PanB from Mycobacterium tuberculosis is pupylated at a single lysine residue, K212, formation of a covalent MtbPup-MtbPanB conjugate) [Mycobacterium tuberculosis, Mycobacterium tuberculosis ATCC 25618 / H37Rv]; the prokaryotic ubiquitin-like protein remains intrinsically disordered when covalently attached to proteasomal target proteins. When linked to the proteasomal substrates FabD and PanB, Pup is unstructured and retains the ability to interact with its different binding partners. This suggests that it is not the conformation of Pup attached to these two substrates which determines their delivery to the proteasome, but the availability of the degradation complex and the depupylase. Structure analysis of Pup coupled to the PanB decamer, overview [Mycobacterium tuberculosis, Mycobacterium tuberculosis ATCC 25618 / H37Rv]
Cofactors: ATP [Mycobacterium tuberculosis]
Metals and ions: Mg2+ (required) [Mycobacterium tuberculosis]

Regev, O.; Roth, Z.; Korman, M.; Khalaila, I.; Gur, E. A kinetic model for the prevalence of mono- over poly-pupylation (2015), FEBS J., 282, 4176-4186 .
Organisms: Mycolicibacterium smegmatis, Mycolicibacterium smegmatis ATCC 700084 / mc2155
Protein: pafA (A0QZ42) [Mycolicibacterium smegmatis, Mycolicibacterium smegmatis ATCC 700084 / mc2155]
Natural substrates and products: ATP + [prokaryotic ubiquitin-like protein]-L-glutamate + [protein]-L-lysine -> ADP + phosphate + N6-([prokaryotic ubiquitin-like protein]-gamma-L-glutamyl)-[protein]-L-lysine [Mycolicibacterium smegmatis, Mycolicibacterium smegmatis ATCC 700084 / mc2155]; PafA can pupylate itself, extra-pupylation by PafA can also occur, mostly in the form of poly-pupylation. Unlike in the eukaryotic UPS where poly-ubiquitylation is seen, in vivo targets of the Pup-proteasome system are found almost exclusively to be monopupylated, except for PafA itself. Poly-pupylation occurs via pupylation of an already pupylated target, rather than by conjugation of pre-formed poly-Pup chains [Mycolicibacterium smegmatis, Mycolicibacterium smegmatis ATCC 700084 / mc2155]
Substrates and products: ATP + [prokaryotic ubiquitin-like protein]-L-glutamate + [IdeR]-L-lysine -> ADP + phosphate + N6-([prokaryotic ubiquitin-like protein]-gamma-L-glutamyl)-[IdeR]-L-lysine (Mycobacterium smegmatis recombinant His6-tagged IdeR is a model substrate for in vitro studies) [Mycolicibacterium smegmatis, Mycolicibacterium smegmatis ATCC 700084 / mc2155]; ATP + [prokaryotic ubiquitin-like protein]-L-glutamate + [PanB]-L-lysine -> ADP + phosphate + N6-([prokaryotic ubiquitin-like protein]-gamma-L-glutamyl)-[PanB]-L-lysine (PanB is a model substrate of PafA) [Mycolicibacterium smegmatis]; ATP + [prokaryotic ubiquitin-like protein]-L-glutamate + [prokaryotic ubiquitin-like protein]-L-lysine -> ADP + phosphate + N6-([prokaryotic ubiquitin-like protein]-gamma-L-glutamyl)-[prokaryotic ubiquitin-like protein]-L-lysine (in addition to the lysine at position 61, Pup (prokaryotic ubiquitin-like protein) presents two more lysines, one at position 7 and another at position 31. Pup can be pupylated on different lysines) [Mycolicibacterium smegmatis]; ATP + [prokaryotic ubiquitin-like protein]-L-glutamate + [protein]-L-lysine -> ADP + phosphate + N6-([prokaryotic ubiquitin-like protein]-gamma-L-glutamyl)-[protein]-L-lysine (the Pup variant used presents a glutamate at its C-terminus (PupE) and, as such, can be readily conjugated to target proteins by PafA) [Mycolicibacterium smegmatis, Mycolicibacterium smegmatis ATCC 700084 / mc2155]; PafA binds IdeR with low affinity, compared to PanB, a model substrate whose affinity for PafA is about 10fold higher [Mycolicibacterium smegmatis, Mycolicibacterium smegmatis ATCC 700084 / mc2155]
Cofactors: ATP [Mycolicibacterium smegmatis]
Metals and ions: Mg2+ (required) [Mycolicibacterium smegmatis]
KM: Michaelis-Menten kinetic analysis of poly-pupylation, overview [Mycolicibacterium smegmatis]; 0.22 mM for [IdeR]-L-lysine (pH 7.5, 30°C, recombinant His-tagged enzyme) [Mycolicibacterium smegmatis]
kcat: 0.014 s-1 for [IdeR]-L-lysine (pH 7.5, 30°C, recombinant His-tagged enzyme) [Mycolicibacterium smegmatis]
Function: physiological function (prokaryotic ubiquitin-like protein, Pup, is conjugated to proteins by PafA, the only Pup ligase identified thus far, through the formation of an iso-peptide bond between the gamma-carboxylate of a glutamate side chain at the C terminus of Pup and the epsilon-amine of a lysine residue on the target protein. Pupylation is a cytoplasmic signal for proteasomal degradation. Pup ligase PafA conjugates the small protein Pup to lysine side chains of target proteins. Mono-Pup moieties are almost exclusively observed in vivo and are sufficient as degradation tags) [Mycolicibacterium smegmatis]
Subunits: x * 51000, recombinant His6-tagged enzyme, SDS-PAGE [Mycolicibacterium smegmatis]
pH optimum: 7.5 (assay at) [Mycolicibacterium smegmatis]
Temperature optimum: 30 °C (assay at) [Mycolicibacterium smegmatis]
Cloning: recombinant expression of His6-tagged enzyme in Escherichia coli strain ER2566 [Mycolicibacterium smegmatis]
Purification: recombinant His6-tagged enzyme from Escherichia coli strain ER2566 by nickel affinity chormatography [Mycolicibacterium smegmatis]
Names used: PafA [Mycolicibacterium smegmatis]; Pup ligase [Mycolicibacterium smegmatis]

Regev, O.; Korman, M.; Hecht, N.; Roth, Z.; Forer, N.; Zarivach, R.; Gur, E. An extended loop of the Pup ligase, PafA, mediates interaction with protein targets (2016), J. Mol. Biol., 428, 4143-4153 .
Organisms: Corynebacterium glutamicum, Corynebacterium glutamicum ATCC 13032 / DSM 20300 / JCM 1318 / LMG 3730 / NCIMB 10025
Protein: pafA (Q8NQE1) [Corynebacterium glutamicum, Corynebacterium glutamicum ATCC 13032 / DSM 20300 / JCM 1318 / LMG 3730 / NCIMB 10025]
Natural substrates and products: ATP + [prokaryotic ubiquitin-like protein]-L-glutamate + [protein]-L-lysine -> ADP + phosphate + N6-([prokaryotic ubiquitin-like protein]-gamma-L-glutamyl)-[protein]-L-lysine [Corynebacterium glutamicum, Corynebacterium glutamicum ATCC 13032 / DSM 20300 / JCM 1318 / LMG 3730 / NCIMB 10025]
Substrates and products: ATP + [prokaryotic ubiquitin-like protein]-L-glutamate + [PanB]-L-lysine -> ADP + phosphate + N6-([prokaryotic ubiquitin-like protein]-gamma-L-glutamyl)-[PanB]-L-lysine (Mycobacterium tuberculosis PanB is a model substrate of PafA, in silico docking analysis reveals interaction via PafA residue arginine 207) [Corynebacterium glutamicum, Corynebacterium glutamicum ATCC 13032 / DSM 20300 / JCM 1318 / LMG 3730 / NCIMB 10025]; ATP + [prokaryotic ubiquitin-like protein]-L-glutamate + [protein]-L-lysine -> ADP + phosphate + N6-([prokaryotic ubiquitin-like protein]-gamma-L-glutamyl)-[protein]-L-lysine (the Mycobacterium smegmatis Pup variant used presents a glutamate at its C-terminus (PupE) and, as such, can be readily conjugated to target proteins by PafA) [Corynebacterium glutamicum, Corynebacterium glutamicum ATCC 13032 / DSM 20300 / JCM 1318 / LMG 3730 / NCIMB 10025]; PafA substrate docking study, overview. PafA can use ammoniumions as targets for pupylation. The reaction catalyzed is in fact the conversion of PupE C-terminal glutamate into a glutamine, that is, PupE amidation. The docking of a small molecule like ammonium in the PafA active site cannot be supported by auxiliary interactions. PafA residue R207 stabilizes the interaction of the enzyme with PanB, the R207A mutant amidates PupE and the wild-type variant [Corynebacterium glutamicum, Corynebacterium glutamicum ATCC 13032 / DSM 20300 / JCM 1318 / LMG 3730 / NCIMB 10025]
Cofactors: ATP [Corynebacterium glutamicum]
Metals and ions: Mg2+ (required) [Corynebacterium glutamicum]
KM: Michaelis-Menten kinetic analysis of poly-pupylation, overview [Corynebacterium glutamicum]; 0.084 mM for [PanB]-L-lysine (pH 7.5, 30°C, recombinant His-tagged enzyme) [Corynebacterium glutamicum]
Function: physiological function (pupylation, the bacterial equivalent of ubiquitylation, involves the conjugation of a prokaryotic ubiquitin-like protein (Pup) to protein targets. In contrast to the ubiquitin system, where many ubiquitin ligases exist, a single bacterial ligase, PafA, catalyzes the conjugation of Pup to a wide array of protein targets) [Corynebacterium glutamicum]
Variants: A196S (site-directed mutagenesis, the mutant shows increased pupylation activity with substrate PanB compared to wild-type) [Corynebacterium glutamicum]; D208A (site-directed mutagenesis, the mutant shows reduced pupylation activity with substrate PanB compared to wild-type) [Corynebacterium glutamicum]; D64N (site-directed mutagenesis, a catalytically inactive mutant) [Corynebacterium glutamicum]; E209A (site-directed mutagenesis, the mutant shows highly reduced pupylation activity with substrate PanB compared to wild-type) [Corynebacterium glutamicum]; E70A (site-directed mutagenesis, a catalytically inactive mutant) [Corynebacterium glutamicum]; N205A (site-directed mutagenesis, the mutant shows reduced pupylation activity with substrate PanB compared to wild-type) [Corynebacterium glutamicum]; R199A (site-directed mutagenesis, the mutant shows highly reduced pupylation activity with substrate PanB compared to wild-type) [Corynebacterium glutamicum]; R201A (site-directed mutagenesis, pupylation catalytically inactive mutant) [Corynebacterium glutamicum]; R207A (site-directed mutagenesis, the mutant shows highly reduced pupylation activity with substrate PanB compared to wild-type) [Corynebacterium glutamicum]; R207A (site-directed mutagenesis, whereas extensive protein pupylation occurs with the wild-type enzyme, the R207A mutant catalyzes protein pupylation much more slowly. PafA residue R207 stabilizes the interaction of the enzyme with PanB, the R207A mutant amidates PupE and the wild-type variant) [Corynebacterium glutamicum]; T197A (site-directed mutagenesis, the mutant shows reduced pupylation activity with substrate PanB compared to wild-type) [Corynebacterium glutamicum]; T198A (site-directed mutagenesis, the mutant shows highly reduced pupylation activity with substrate PanB compared to wild-type) [Corynebacterium glutamicum]; V65S (site-directed mutagenesis, the mutant shows reduced pupylation activity with substrate PanB compared to wild-type) [Corynebacterium glutamicum]
pH optimum: 7.5 (assay at) [Corynebacterium glutamicum]
Temperature optimum: 30 °C (assay at) [Corynebacterium glutamicum]
Cloning: recombinant expression of His6-tagged enzyme in Escherichia coli strain ER2566 [Corynebacterium glutamicum]
Purification: recombinant His6-tagged enzyme from Escherichia coli strain ER2566 by nickel affinity chormatography [Corynebacterium glutamicum]
Names used: PafA [Corynebacterium glutamicum]; Pup ligase [Corynebacterium glutamicum]

Delley, C.L.; Mueller, A.U.; Ziemski, M.; Weber-Ban, E. Prokaryotic ubiquitin-like protein and its ligase/deligase enzymes (2017), J. Mol. Biol., 429, 3486-3499 .
Organisms: Acidothermus cellulolyticus, Acidothermus cellulolyticus ATCC 43068 / 11B, Bifidobacterium adolescentis, Bifidobacterium adolescentis ATCC 15703 / DSM 20083 / NCTC 11814 / E194a, Corynebacterium glutamicum, Corynebacterium glutamicum ATCC 13032 / DSM 20300 / JCM 1318 / LMG 3730 / NCIMB 10025, Kocuria rhizophila, Kocuria rhizophila ATCC 9341 / DSM 348 / NBRC 103217 / DC2201, Micrococcus luteus, Micrococcus luteus ATCC 4698 / DSM 20030 / JCM 1464 / NBRC 3333 / NCIMB 9278 / NCTC 2665 / VKM Ac-2230, Mycobacterium tuberculosis, Mycobacterium tuberculosis ATCC 25618 / H37Rv, Mycolicibacterium smegmatis, Mycolicibacterium smegmatis ATCC 700084 / mc2155, Paenarthrobacter aurescens, Paenarthrobacter aurescens TC1, Renibacterium salmoninarum, Renibacterium salmoninarum ATCC 33209 / DSM 20767 / JCM 11484 / NBRC 15589 / NCIMB 2235, Rhodococcus erythropolis, Rhodococcus erythropolis PR4 / NBRC 100887, Salinispora tropica, Salinispora tropica ATCC BAA-916 / DSM 44818 / CNB-440, Streptomyces coelicolor, Streptomyces coelicolor ATCC BAA-471 / A3(2) / M145, Thermobifida fusca
Protein: pafA (A0LU53) [Acidothermus cellulolyticus, Acidothermus cellulolyticus ATCC 43068 / 11B]; pafA (A1A0U7) [Bifidobacterium adolescentis, Bifidobacterium adolescentis ATCC 15703 / DSM 20083 / NCTC 11814 / E194a]; pafA (Q8NQE1) [Corynebacterium glutamicum, Corynebacterium glutamicum ATCC 13032 / DSM 20300 / JCM 1318 / LMG 3730 / NCIMB 10025]; pafA (B2GIN9) [Kocuria rhizophila, Kocuria rhizophila ATCC 9341 / DSM 348 / NBRC 103217 / DC2201]; pafA (C5CBV0) (i.e. Micrococcus lysodeikticus) [Micrococcus luteus, Micrococcus luteus ATCC 4698 / DSM 20030 / JCM 1464 / NBRC 3333 / NCIMB 9278 / NCTC 2665 / VKM Ac-2230]; pafA (P9WNU7) [Mycobacterium tuberculosis, Mycobacterium tuberculosis ATCC 25618 / H37Rv]; pafA (A0QZ42) [Mycolicibacterium smegmatis, Mycolicibacterium smegmatis ATCC 700084 / mc2155]; pafA (A1R6Q9) (i.e. Arthrobacter aurescens) [Paenarthrobacter aurescens, Paenarthrobacter aurescens TC1]; pafA (A9WSH9) [Renibacterium salmoninarum, Renibacterium salmoninarum ATCC 33209 / DSM 20767 / JCM 11484 / NBRC 15589 / NCIMB 2235]; pafA (C0ZZU4) [Rhodococcus erythropolis, Rhodococcus erythropolis PR4 / NBRC 100887]; pafA (A4X747) [Salinispora tropica, Salinispora tropica ATCC BAA-916 / DSM 44818 / CNB-440]; pafA (Q9RJ61) [Streptomyces coelicolor, Streptomyces coelicolor ATCC BAA-471 / A3(2) / M145]; pafA (Q47NZ6) [Thermobifida fusca]
Reaction and mechanism: ATP + [prokaryotic ubiquitin-like protein]-L-glutamate + [protein]-L-lysine = ADP + phosphate + N6-([prokaryotic ubiquitin-like protein]-gamma-L-glutamyl)-[protein]-L-lysine (reaction mechanisms of ligation to substrates and cleavage from pupylated substrates, overview. Pup passes a process of disorder-to-order transition) [Mycobacterium tuberculosis, Corynebacterium glutamicum, Bifidobacterium adolescentis, Thermobifida fusca, Renibacterium salmoninarum, Salinispora tropica, Kocuria rhizophila, Micrococcus luteus, Acidothermus cellulolyticus, Mycolicibacterium smegmatis, Rhodococcus erythropolis, Paenarthrobacter aurescens, Streptomyces coelicolor]
Natural substrates and products: ATP + [prokaryotic ubiquitin-like protein]-L-glutamate + [protein]-L-lysine -> ADP + phosphate + N6-([prokaryotic ubiquitin-like protein]-gamma-L-glutamyl)-[protein]-L-lysine [Mycobacterium tuberculosis, Corynebacterium glutamicum, Bifidobacterium adolescentis, Thermobifida fusca, Renibacterium salmoninarum, Salinispora tropica, Kocuria rhizophila, Micrococcus luteus, Acidothermus cellulolyticus, Mycolicibacterium smegmatis, Rhodococcus erythropolis, Paenarthrobacter aurescens, Streptomyces coelicolor, Bifidobacterium adolescentis ATCC 15703 / DSM 20083 / NCTC 11814 / E194a, Acidothermus cellulolyticus ATCC 43068 / 11B, Mycobacterium tuberculosis ATCC 25618 / H37Rv, Renibacterium salmoninarum ATCC 33209 / DSM 20767 / JCM 11484 / NBRC 15589 / NCIMB 2235, Streptomyces coelicolor ATCC BAA-471 / A3(2) / M145, Corynebacterium glutamicum ATCC 13032 / DSM 20300 / JCM 1318 / LMG 3730 / NCIMB 10025, Kocuria rhizophila ATCC 9341 / DSM 348 / NBRC 103217 / DC2201, Salinispora tropica ATCC BAA-916 / DSM 44818 / CNB-440, Paenarthrobacter aurescens TC1, Mycolicibacterium smegmatis ATCC 700084 / mc2155, Rhodococcus erythropolis PR4 / NBRC 100887, Micrococcus luteus ATCC 4698 / DSM 20030 / JCM 1464 / NBRC 3333 / NCIMB 9278 / NCTC 2665 / VKM Ac-2230]
Substrates and products: ATP + [prokaryotic ubiquitin-like protein]-L-glutamate + [protein]-L-lysine -> ADP + phosphate + N6-([prokaryotic ubiquitin-like protein]-gamma-L-glutamyl)-[protein]-L-lysine (the Pup variant used presents a glutamate at its C-terminus (PupE) and, as such, can be readily conjugated to target proteins by PafA, PupE is covalently attached to the protein via a GGL bridge, overview. The isopeptide bond to the lysine residue of the target protein occurs via the side-chain carboxylate) [Mycobacterium tuberculosis, Corynebacterium glutamicum, Bifidobacterium adolescentis, Thermobifida fusca, Renibacterium salmoninarum, Salinispora tropica, Kocuria rhizophila, Micrococcus luteus, Acidothermus cellulolyticus, Mycolicibacterium smegmatis, Rhodococcus erythropolis, Paenarthrobacter aurescens, Streptomyces coelicolor, Bifidobacterium adolescentis ATCC 15703 / DSM 20083 / NCTC 11814 / E194a, Acidothermus cellulolyticus ATCC 43068 / 11B, Mycobacterium tuberculosis ATCC 25618 / H37Rv, Renibacterium salmoninarum ATCC 33209 / DSM 20767 / JCM 11484 / NBRC 15589 / NCIMB 2235, Streptomyces coelicolor ATCC BAA-471 / A3(2) / M145, Corynebacterium glutamicum ATCC 13032 / DSM 20300 / JCM 1318 / LMG 3730 / NCIMB 10025, Kocuria rhizophila ATCC 9341 / DSM 348 / NBRC 103217 / DC2201, Salinispora tropica ATCC BAA-916 / DSM 44818 / CNB-440, Paenarthrobacter aurescens TC1, Mycolicibacterium smegmatis ATCC 700084 / mc2155, Rhodococcus erythropolis PR4 / NBRC 100887, Micrococcus luteus ATCC 4698 / DSM 20030 / JCM 1464 / NBRC 3333 / NCIMB 9278 / NCTC 2665 / VKM Ac-2230]
Cofactors: ATP [Mycobacterium tuberculosis, Corynebacterium glutamicum, Bifidobacterium adolescentis, Thermobifida fusca, Renibacterium salmoninarum, Salinispora tropica, Kocuria rhizophila, Micrococcus luteus, Acidothermus cellulolyticus, Mycolicibacterium smegmatis, Rhodococcus erythropolis, Paenarthrobacter aurescens, Streptomyces coelicolor]
Metals and ions: Mg2+ (required) [Mycobacterium tuberculosis, Corynebacterium glutamicum, Bifidobacterium adolescentis, Thermobifida fusca, Renibacterium salmoninarum, Salinispora tropica, Kocuria rhizophila, Micrococcus luteus, Acidothermus cellulolyticus, Mycolicibacterium smegmatis, Rhodococcus erythropolis, Paenarthrobacter aurescens, Streptomyces coelicolor]